# CKS2 (CDC28 protein kinase regulatory subunit 2)

Organism: Homo sapiens
Source: CollecTRI2
Regulator class: candidate transcription cofactor
Content: signed links from curated resources and from text mining of abstracts (ExTRI2); counts in brackets are statements of an increase or a decrease

Activated targets (12):
- CDK1 (cyclin dependent kinase 1): ExTRI2 (2 up, 0 down); PMID 37642304, 27633373, 30988159
- AKT1 (AKT serine/threonine kinase 1): ExTRI2 (2 up, 0 down); PMID 31081074, 23861775, 26531156
- SSBP1 (single stranded DNA binding protein 1): ExTRI2; PMID 30856376
- DUT (deoxyuridine triphosphatase): ExTRI2; PMID 33107644
- CCNB1 (cyclin B1): ExTRI2 (2 up, 0 down); PMID 23861775, 27633373, 37642304, 23121546
- GSK3B (glycogen synthase kinase 3 beta): ExTRI2; PMID 26531156
- BCL2 (BCL2 apoptosis regulator): ExTRI2; PMID 37642304
- CDKN1B (cyclin dependent kinase inhibitor 1B): ExTRI2 (2 up, 0 down); PMID 22898779
- MTOR (mechanistic target of rapamycin kinase): ExTRI2; PMID 31081074
- CDC25C (cell division cycle 25C): ExTRI2; PMID 37642304
- CCNA2 (cyclin A2): ExTRI2 (2 up, 0 down); PMID 23861775, 37642304, 23121546, 30988159, 28939057, 22898779
- ZNF763 (zinc finger protein 763): ExTRI2; PMID 30856376

Repressed targets (6):
- CDKN1A (cyclin dependent kinase inhibitor 1A): ExTRI2; PMID 19034516
- BAX (BCL2 associated X, apoptosis regulator): ExTRI2 (1 up, 1 down); PMID 37642304, 23121546
- CASP3 (caspase 3): ExTRI2; PMID 37642304
- GADD45A (growth arrest and DNA damage inducible alpha): ExTRI2; PMID 37642304
- PTEN (phosphatase and tensin homolog): ExTRI2 (0 up, 2 down); PMID 29487004
- TP53 (tumor protein p53): ExTRI2 (0 up, 2 down); PMID 19034516, 37642304

Targets with no sign in the literature, given a positive sign by the database's default rules (5):
- CLDN1 (claudin 1): ExTRI2; PMID 26609478
- KMT2A (lysine methyltransferase 2A): ExTRI2; PMID 28939057
- BCL2L1 (BCL2 like 1): ExTRI2; PMID 23861775
- CDK2 (cyclin dependent kinase 2): ExTRI2; PMID 22898779
- DCTN6 (dynactin subunit 6): ExTRI2; PMID 28939057
